sma-17 (WB:WBGene00004869)
Organism: Caenorhabditis elegans
Type: Gene Ontology causal activity model

Annotated activities:
- WBGene00004869 acts causally upstream of or within multicellular organism growth [mutant phenotype: PMID 12717735]